Organism: Homo sapiens
Source: CORUM
Cell line: HeLa cells
Purification: western blot; fluorescence microscopy; Identification by mass spectrometry
Reference: PMID 26496610

Subunits (2):
- TUBB2B (tubulin beta 2B class IIb): Tubulin beta-2B chain
- PDLIM5 (PDZ and LIM domain 5): PDZ and LIM domain protein 5

Complex: PDLIM5-TUBB2B complex
The beta-tubulin TUBB2B was found to interact with PDLIM5, a PDZ and LIM domain protein (PMID: 26496610).
Functions: PDZ domain binding; LIM domain binding; alpha-tubulin binding
Disease: TUBB2B was found to be associated with progression of hepatocellular carcinoma (PMID: 36872411).
